Relations of Homo sapiens NGFR-AS1 in Comparative Toxicogenomics Database, through Pathway Commons
This database curates links between chemicals and genes. Its gene-to-gene pairs are inferred by rule, often only because both genes are linked to the same chemical, so the cited papers may not show a direct effect.

NGFR-AS1 controls expression of NGFR [PMID 33656867].
NGFR-AS1 is affected by hydroxyl [PMID 33656867]; ozone [PMID 33656867].